Reaction: 5-Dehydroavenasterol + 2 Ferricytochrome b5 + 2 H2O = 2 Ferrocytochrome b5 + O2 + avenasterol
Not balanced or not checked.
Compounds:
- 5-Dehydroavenasterol (MNXM1371932; chebi:80097), C29H46O, charge 0, SMILES C/C=C(/CC[C@@H](C)C1CCC2C3=CC=C4C[C@@H](O)CC[C@]4(C)C3CC[C@@]21C)C(C)C
- Ferricytochrome b5 (MNXM726598; keggC:C00996)
- H2O (WATER; mnx:WATER), H2O, charge 0, SMILES [H]O[H]
- Ferrocytochrome b5 (MNXM726616; keggC:C00999)
- O2 (MNXM735438; chebi:15379), O2, charge 0, SMILES O=O
- avenasterol (MNXM737159; chebi:166888), C29H48O, charge 0, SMILES C/C=C(/CC[C@@H](C)[C@H]1CC[C@H]2C3=CC[C@H]4C[C@@H](O)CC[C@]4(C)[C@H]3CC[C@]12C)C(C)C

The same reaction in each source database:
- KEGG: Delta7-Avenasterol + 2 Ferrocytochrome b5 + Oxygen + 2 H+ <=> 5-Dehydroavenasterol + 2 Ferricytochrome b5 + 2 H2O

Names: delta7-avenasterol,ferrocytochrome b5:oxygen oxidoreductase 5,6-dehydrogenating; Delta(7)-sterol 5(6)-desaturase
EC numbers: 1.14.19.20 (Delta(7)-sterol 5(6)-desaturase)
Source identifiers: KEGG R07486
MetaNetX MNXR149939
